Curated chemical-gene interactions, Comparative Toxicogenomics Database
Organism: Gallus gallus

Interactions in context:
- the compound binds to and results in increased activity of AR protein (PMID 33049310)
- the compound binds to and results in increased activity of ESR1 protein (PMID 33049310)

Compound: oryzalin (MeSH C012465)
